Pathway figure: Roles of GRP78 in cardiovascular diseases
Paper: GRP78 in human diseases: From molecular chaperone to therapeutic target. Yang Li, et al. Theranostics. 2026;16(13). PMC13294974, F8
Text mining of the figure suggests these Homo sapiens genes: RHOA, EIF2A, GATA4

Caption: The roles of GRP78 in cardiovascular diseases. By activating the NF-κB and CHOP signaling pathways, GRP78 induces the apoptosis of SMCs, macrophages, and other cells, increases plaque instability, and accelerates the formation of atherosclerotic lesions. In addition, it also induces myocardial hypertrophy through the GATA4 signal and promotes myocardial fibrosis and myocardial injury by activating the PERK/CHOP signaling pathway. However, GRP78 can also achieve myocardial protection by activating related signaling pathways, and simultaneously regulate the ERS-ROS cycle and central signals to alleviate pathological injuries such as hypertension and myocardial infarction
